Arachidonic Acids
Mus musculus, Comparative Toxicogenomics Database, MeSH D001095

Effects on cell and tissue processes:
- [[Dietary Sucrose co-treated with Dietary Fats] affects fatty acid metabolic process] which affects the abundance of Arachidonic Acids, in Liver (PMID 39084266)
